Overlapping molecules in cancer and neurodegenerative diseases
Molecular crosstalk between cancer and neurodegenerative diseases. Jiyeon Seo, et al. Cell Mol Life Sci. 2020;77(14):2659-2680. PMC7326806, Fig. 3

Mechanisms of overlapping molecules in cancer and neurodegenerative diseases. (Down) Mutant p53 inhibits the nuclear factor erythroid 2 (NF-E2)-related factor 2 (NRF2)-mediated antioxidant enzymes, and thus induces reactive oxygen species (ROS) production. Low-molecular-weight (LMW) cyclin E cannot translocate into the nucleus, and forms LMW cyclin E cyclin-dependent kinase 2 (CDK2) complex in the cytoplasm, thereby activating oncogenic functions, such as tumor cell invasion and metastasis. (Top left) Amyloid-β (Aβ), Aβ fibrils and plaques are formed from amyloid precursor protein (APP) via amyloidogenic processing. Cyclin D1 promotes tau phosphorylation and induces apoptosis through a caspase 3-mediated pathway. PP2A dephosphorylates phosphorylated tau, and glycogen synthase kinase 3 beta (GSK3β) phosphorylates tau. Reduced activity of superoxide dismutase (SOD) and glutathione reductase (GR) induces the increase of ROS production, which leads to the conformational change of p53, and this unfolded p53 is also observed in AD. (Top right) Mutant parkin and glutamate excitotoxicity increase cyclin E accumulation, which induces apoptosis. In addition, p53 also induces the upregulation of apoptotic proteins, such as Bcl-2 associated X (Bax) and caspases 3, which is observed in the PD brain. The interaction between Pin1 and synphilin-1 (an α-synuclein-binding protein) enhances the formation of α-synuclein inclusions, and this α-synuclein inclusion formation can be inhibited by PP2A. ER endoplasmic reticulum, HO-1 heme oxygenase-1, NQO1 quinone oxidoreductase 1, PM plasma membrane. Molecule name marked in purple indicates studies that involve exogenous proteins

Automatic matches of the figure's words to Homo sapiens gene names (unchecked): APP, BAX, CCND1, PIN1, GSK3B, CDK2, NQO1
